Organism: Homo sapiens

Regulation collected from pathway and interaction resources:
1. AURKB (Aurora kinase B) inhibits [this gene product] [HPRD, NCI-PID, PhosphoSite, REACH, RLIMS-P, SIGNOR, Sparser, Wang, dbPTM, iPTMnet; PMID 17215513, 25233213, 22395603, 34512153]
2. Phosphorylation at Ser139 by AURKB [HPRD, KEA, NCI-PID, PhosphoSite, REACH, RLIMS-P, SIGNOR, Sparser, dbPTM; PMID 17215513, 22395603, 25233213, 34512153]

Intercellular roles and location: intracellular, secreted

Target: NSUN2
Identifier: Q08J23
Protein name: RNA cytosine C(5)-methyltransferase NSUN2